Data on one enzyme class from the literature (BRENDA) (part 3 of 4)
Reaction: dolichyl D-mannosyl phosphate + protein = dolichyl phosphate + O-D-mannosylprotein

Post-translational modification:
- glycoprotein (PMT1 and PMT2 contain both 3 putative N-glycosylation sites); Saccharomyces cerevisiae [Lussier 1995]
- glycoprotein (PMT1: 3 N-glycosylation sites); Saccharomyces cerevisiae [Girrbach 2000]
- glycoprotein (POMT1, 3 of 4 potential glycosylation sites, inhibition of glycosylation with tunicamycin inactivates enzyme, mutation of all sites prevents solubilization of the enzyme); Homo sapiens [Manya 2009]
- glycoprotein (POMT2, all of 5 potential glycosylation sites, inhibition of glycosylation with tunicamycin inactivates enzyme, mutation of all sites prevents solubilization of the enzyme); Homo sapiens [Manya 2009]
- glycoprotein (construction of diverse deletion mutants with different numbers of N-glycosylation sites); Saccharomyces cerevisiae [Girrbach 2000]
- glycoprotein (may contain 4 carbohydrate chains); Saccharomyces cerevisiae [Strahl-Bolsinger 1991]
- glycoprotein (three of the four POMT1 sites (Asn435, Asn471 and Asn539) and all five of the POMT2 N-glycosylation sites (Asn98, Asn330, Asn445, Asn528 and Asn583) are N-glycosylated); Homo sapiens [Manya 2009]

Variants:
- AnPmtB disruptant shows wild-type colony formation at 30°C, slightly repressed growth at 42°C, the osmotic stabilizer 0.6 M KCl reduces these effects, conidiation reduced to about 56%, swollen vesicles, hyperbranching of hyphae (defect in polarity maintenance), underglycosylation of glucoamylase I upon gene disruption, higher sensitivity to inhibitors of cell wall synthesis (beta-glucan and beta-1,3-glucan production) congo red and micafungin, not to calcofluor (inhibiting chitin synthesis), no increased sensitivity to hygromycin B, glycoproetin profile (plasma membrane proteins) almost indistinguishable from wild-type, underglycosylation of glucoamylase I upon AnpmtB diruption; Aspergillus nidulans [Goto 2009]
- AnpmtA disruptant, increased sensitivity to hygromycin B (increased cell wall permeability), glycoprotetin profile (plasma membrane proteins) almost indistinguishable from wild-type, underglycosylation of protein AN5660 upon AnpmtC diruption; Aspergillus nidulans [Goto 2009]
- AnpmtC disruptant with highest growth repression, swollen, frequently branched hyphae, strongly reduced conidia formation (6% of wild-type), recovery of hyphal structures in the presence of osmotic stabilizers (0.6 M KCl, 0.8 M NaCl, or 1.2 M sorbitol) at 42°C, enables conidiophore and conidia production (abnormal and fewer), underglycosylation of glucoamylase I upon gene diruption, higher sensitivity to inhibitors of cell wall synthesis (beta-glucan and beta-1,3-glucan production) congo red and micafungin, not to calcofluor (inhibiting chitin synthesis), more sensitive to hygromycin B than wild-type, increase of 65 kDa proteins, of mannose-containing glycoproteins (plasma membrane proteins) of about 80 kDa, reduced number of proteins larger than 100 kDa and of 75 kDa, underglycosylation of glucoamylase I and of protein AN5660 upon AnpmtC diruption; Aspergillus nidulans [Goto 2009]
- Anpmta + AnpmtB double disruptant is viable but very slow growing with morphological characteristics (swollen hyphae with ballon structures + hyperbranched hyphae) cumulative of single disruptants at 30 and 42°C, partial improvement of defects by addition of osmotic stabilizer; Aspergillus nidulans [Goto 2009]
- PMT1 and PMT2 double disruption mutant shows severe growth defect but retain residual activity due to an additional enzyme; Saccharomyces cerevisiae [Lussier 1995]
- PMT1 null mutant shows increased heat lability, alpa-D-mannose transfer only to serine residue of the substrate peptide Ac-YNPTSV-NH2, not to threonine and valine like with the wild-type; Saccharomyces cerevisiae [Gentzsch 1995b]
- PMT2 disruption mutant shows reduced in vitro and in vivo activity; Saccharomyces cerevisiae [Lussier 1995]
- PMT2 haploid mutants grow slightly slower than the wild-type, the enzyme is required but not essential for normal vegetative growth of the cells; Saccharomyces cerevisiae [Lussier 1995]
- PMT3 and 4 gene disruption does not alter enzyme activity; Saccharomyces cerevisiae [Immervoll 1995]
- complementation studies with Schizosaccharomyces pombe deletion mutants show that pmt1 is a functional homolog; Ustilago maydis [Fernandez-Alvarez 2009]
- complementation studies with Schizosaccharomyces pombe deletion mutants show that pmt4 is a functional homolog; Ustilago maydis [Fernandez-Alvarez 2009]
- construction of Pichia pastoris single and all PMT knockout mutant strains, the DELTApmt1 and DELTApmt2 strains secrete protein with significantly reduced O-glycan site occupancy; Komagataella pastoris [Nett 2013]
- construction of all single, double and triple mutants of the genes PMT1-4 by gene disruption and crosses, characterization concerning growth, morphology, and their sensitivity to killer toxin K1, sorbitol dependence, caffeine and calcofluor white, overview; Saccharomyces cerevisiae [Gentzsch 1996]
- construction of defective mutants of PMT1-4,6, determination of substrate specificities; Saccharomyces cerevisiae [Gentzsch 1997]
- construction of diverse deletion mutants of PMT1, effect on activity and complex formation with PMT2, overview; Saccharomyces cerevisiae [Girrbach 2000]
- deletion mutants show reduced virulence; Ustilago maydis [Fernandez-Alvarez 2010]
- disruption after amino acid D439 results in pmt1A lacking mutants are viable but show distinct defects in cell morphology and cell integrity (wild-type comparable growth at 30°C, reduced growth at 37°C, no growth at 39°C in contrast to wild-type, more susceptible to SDS medium, enlarged cells subject to spontaneous lysis, attenuated virulence), Pmt1/Pmt4 double mutants are not viable, pmt1A mutant is susceptible to sorbitol (2.5 M) and to 0.1% SDS, reduced survival upon macrophage attack; Cryptococcus neoformans var. grubii [Willger 2009]
- disruption after amino acid E468 results in pmt2A lacking mutants, not viable, one wild-type allele is necessary for growth, after sporulation no haploid pmt2 lacking mutants are found, Pmt2 is essential but an intact Pmt2 gene lacking the other two isoforms is not sufficient for viability, may be due to interaction with the other isoforms; Cryptococcus neoformans var. grubii [Willger 2009]
- disruption after amino acid K461 results in pmt4A lacking mutants, viable but with distinct defects in cell morphology and cell integrity (wild-type comparable growth at 30°C, reduced growth at 37°C, no growth at 39°C in contrast to wild-type, poor growth on high salt medium, abnormal septum formation, enlarged cells subject to spontaneous lysis, multi-cell aggregate formation based on defects in cell separation, delayed melanin production, slightly reduced capsule size, attenuated virulence), Pmt1/Pmt4 double mutants are not viable, points to necessary interaction with the Pmt2 isoform or essential combined target, the pmt4A mutant is susceptible to sorbitol (2 M), reduced survival upon macrophage attack; Cryptococcus neoformans var. grubii [Willger 2009]
- disruption after amino acid N508 results in pmt2D lacking mutants, not viable, one wild-type allele is necessary for growth, after sporulation no haploid pmt2 lacking mutants are found, Pmt2 is essential but an intact Pmt2 gene lacking the other two isoforms is not sufficient for viability may be due to interaction with the other isoforms; Cryptococcus neoformans var. neoformans [Willger 2009]
- disruption after amino acid Q412 results in pmt4D lacking mutants, aviable but with distinct defects in cell morphology and cell integrity (wild-type comparable growth at 30°C, reduced growth at 37°C, no growth at 39°C in contrast to wild-type, poor growth on high salt medium, abnormal septum formation, enlarged cells subject to spontaneous lysis, multi-cell aggregate formation based on defects in cell separation, delayed melanin production, slightly reduced capsule size, attenuated virulence), Pmt1/Pmt4 double mutants are not viable, points to necessary interaction with the Pmt2 isoform or essential combined target, the pmt4D strain is not inhibited by sorbitol but is inhibited by SDS, bilateral crossing of two pmt4D mutant strains delays mating reaction with reduced filament formation, less aerial hyphae, irregular shape and thickness of filaments with swollen distal tips; Cryptococcus neoformans var. neoformans [Willger 2009]
- disruption after amino acid W315 results in pmt1D lacking mutants are viable but show distinct defects in cell morphology and cell integrity (wild-type comparable growth at 30°C, reduced growth at 37°C, no growth at 39°C in contrast to wild-type, more susceptible to SDS medium, enlarged cells subject to spontaneous lysis, attenuated virulence), Pmt1/Pmt4 double mutants are not viable, the pmt1D mutant grows poorly in sorbitol, is unaffected by SDS, no defects in mating and crossing are observed; Cryptococcus neoformans var. neoformans [Willger 2009]
- enzyme disruption mutant, 6% of wild-type activity, underglycosylation of an extracellular glucoamylase. Disruption mutant shows abnormal cell morphology and alteration in carbohydrate composition, reduction n the skeletal polysaccharides in the cell wall; Aspergillus nidulans [Oka 2004]
- generation of a truncated mutant lacking the C-terminal Pmt1 MIR-containing region (Pmt1DELTA311-902) by targeted gene replacement and construction of the C-terminal Pmt1 MIR-containing region deletion strains and complementation strains. Construction and analysis of the C-terminal Pmt1 MIR-containing region-affected transcriptomes. Complementation by expression of wild-type enzyme. The mutant shows altered conidial yield, conidial germination, hydrophobicity and adhesion, phenotypes, overview; Beauveria bassiana [He 2017]
- heterozygous deletion leading to a frame shift mutation causing an amino acid exchange A589V and a premature stop codon after 38 amino acids (p.A589VfsX38), reduced enzyme stability, reduced amounts of O-mannosyl linked glyco-epitope (IIH6) on alpha-dystroglycans resulting in less than 100-125 kDa alpha-dystroglycans, about 40% residual enzyme activity, phenotype limb girdle muscular dystrophy 2K; Homo sapiens [Lommel 2010a]
- homozygous diploid double disruption mutants of PMT1 and PMT2 lead to reduced enzyme activity and a severe defect in sporulation, lethal phenotype when combined with a disruption mutation in dolichyl-phosphate-mannose-glycolipid alpha-mannosyltransferase, EC 2.4.1.130, genes; Saccharomyces cerevisiae [Immervoll 1995]
- mutants lacking or overexpressing one of the two or both O-mannosyltransferases Rotated Abdomen and Twisted show that both are required for in vivo production of high molecular mass dystroglycan, overexpression of only one isoform does not increase its amount over wild-type, lack of either one of the isoforms or both isoforms lacking double mutant do not produce the high molecular mass dystroglycan; Drosophila melanogaster [Nakamura 2010]
- mutations of all N-glycosylation sites of either isoform POMT1 or POMT2 cause a loss of enzyme activity; Homo sapiens [Manya 2009]
- pmt2 deletion mutants are not viable; Ustilago maydis [Fernandez-Alvarez 2009]
- pmt4 and pmt1 and double deletion mutants are viable with normal growth rates and mating, normal disease symptoms are developed in infected Zea mays; Ustilago maydis [Fernandez-Alvarez 2009]
- single site mutations defective in potential glycosylation sites do not change enzyme activity, mutaions of all such sites cause a loss of enzyme activity, probably due to decreased hydrophilicity; Homo sapiens [Manya 2009]
- single site mutations defective in potential glycosylation sites do not change enzyme activity, mutations of all such sites cause a loss of enzyme activity, probably du to decreased hydrophilicity; Homo sapiens [Manya 2009]
- the single deletion mutant of pmt1 is viable with normal growth rates and mating, causes disease development in Zea may comparable to wild-type, no increased sensitivity to antifungal substances such as congo red, chlorpromazine, calcofluor white, and caffein or to thermal stress (34 and 36°C), oxidative stress (H2O2), osmotic stress (SDS and sorbitol), or salt-based stress (NaCl, CaCl2); Ustilago maydis [Fernandez-Alvarez 2009]
- the single deletion mutant of pmt4 is viable with normal growth rates and mating, causes no disease symptoms in Zea mays, not even in plants infected via the stigma, no increased sensitivity to antifungal substances such as congo red, chlorpromazine, calcofluor white, and caffein or to thermal stress (34 and 36°C), to oxidative stress (H2O2), to osmotic stress by sorbitol but to SDS, or to salt-based stress (NaCl, CaCl2), no changed activity of secreted hydrolytic enzymes (cellulase, pectinase, amylase activity), normal filament formation but lower appressorium formation and aberrant appressorium formation, hyphae are built close to the plant surface but do not intrude the epidermal cell layer, inhibition of the defensive plant reactive oxygen species formation does not restore virulence; Ustilago maydis [Fernandez-Alvarez 2009]
- at 25 and 30°C normal growth of single deletion mutants, reduced growth at high temperatures (37 and 42°C), deltapmtA deletion mutant is more heat sensitive than deltapmtC and deltapmtB, double deletion mutant deltapmtA + deltapmtB is the most heat sensitive, partial restoration of heat tolerance by addition of the osmotic sorbitol, the pmtA deletion mutant is more sensitive to cell wall-perturbing agents Calcofluor and Congo red than the wild-type, at 30°C more germ tubes emerge early compared to wild-type and the other deletion mutants except double deletion mutant deltapmtA + deltapmtB, swollen conidia, partial or no conidiogenous layers, at 42°C 2 to 3times swollen conidia, no germ tubes, fewer conidia; Aspergillus nidulans [Kriangkripipat 2009]
- at 25 and 30°C normal growth of single deletion mutants, reduced growth at high temperatures (37 and 42°C), double deletion mutant deltapmtA + deltapmtB is the most heat sensitive, deltapmtA deletion mutant is more heat sensitive than deltapmtC and deltapmtB, partial restoration of heat tolerance by addition of the osmotic sorbitol or KCl (not conidial production), the deltapmtC deletion mutant is resistant to Calcofluor at all temperatures but sensitive to Congo red at elevated temperatures, at 30°C more multiple germ tubes than in the wild-type and in the other deletion mutants, excessive aerial hyphae, fewer conidiophores on elongated stalks, condigiogenous layers misplaced, at 37°C vesicles and conidiogenous layers swollen, fewer spores at all temperatures at 42°C swollen germ tubes and hyperbranching; Aspergillus nidulans [Kriangkripipat 2009]
- at 25 and 30°C normal growth of single deletion mutants, reduced growth at high temperatures (37 and 42°C), pmtA deletion mutant is more heat sensitive than deltapmtC and deltapmtB, double deletion mutant deltapmtA + deltapmtB is the most heat sensitive, partial restoration of heat tolerance by addition of the osmotic sorbitol or KCl, at 25°C the pmtB deletion mutant grows as well as the wild-type in the presence of cell wall-perturbing agents, at 30 and 37°C it is hypersensitive to Calcofluor, at 42°C it is resistant to Calcofluor, to Congo red it is hypersensitive at 37 and 42°C, resistant at lower temperatures, at 42°C lysis of 30% of hyphen tips, at permissive temperature mostly normal conidiophores, occasional lysed vesicles, at restrictive temperature many swollen conidiophore stalks and lysed vesicles, fewer conidia, at 30°C hyphae are growing from adjacent compartments into lysed areas forming intrahyphal hyphae; Aspergillus nidulans [Kriangkripipat 2009]
- D77A (the PMT1 mutant shows 71.95% activity compared to the wild type enzyme); Homo sapiens [Lommel 2011]
- D77A/E78A (the PMT1 mutant shows 0.19% activity compared to the wild type enzyme); Homo sapiens [Lommel 2011]
- D77A/E78A (the PMT1 mutant shows 3.59% activity compared to the wild type enzyme); Homo sapiens [Lommel 2011]
- D77A/E78A/D92A/E93A (the PMT1/PMT2 mutant shows 0.24% activity compared to the wild type enzyme); Homo sapiens [Lommel 2011]
- D80A (the PMT4 mutant shows 3.21% activity compared to the wild type enzyme); Homo sapiens [Lommel 2011]
- D80E (the PMT4 mutant shows 52.98% activity compared to the wild type enzyme); Homo sapiens [Lommel 2011]
- D80E/E81D (the PMT4 mutant shows 116.54% activity compared to the wild type enzyme); Homo sapiens [Lommel 2011]
- D92A/E93A (the PMT2 mutant shows 3.63% activity compared to the wild type enzyme); Homo sapiens [Lommel 2011]
- D96A (site-directed mutagenesis, exchange of conserved residue in the central loop, reduced activity); Saccharomyces cerevisiae [Girrbach 2000]
- D96A (the PMT1 mutant shows 63.21% activity compared to the wild type enzyme); Homo sapiens [Lommel 2011]
- double deletion mutant of pmtA + pmtB is the only viable double mutant, it shows slightly retarded growth even at 25°C and is the most heat sensitive deletion mutant, followed in sensitivity by deltapmtA, deltapmtC, and deltapmtB, partial restoration of heat tolerance by addition of the osmotic sorbitol or KCl (not conidial production), the double deletion mutant is more sensitive to cell wall-perturbing agents Calcofluor and Congo red than the wild-type at all tested temperatures, at 25°C swollen conidiophore stalks, vesicles, and conidiogenous layers, at 30°C more germ tubes emerge early compared to wild-type and the other deletion mutants except deltapmtA, lysis of hyphen tips at permissive temperature, at 37°C vegetative and aerial hyphae badly swollen, conidiophores not detectable, reduced conidia productiondefective polar growth at restrictive temperature, at 30°C hyphae are growing from adjacent compartments into lysed areas forming intrahyphal hyphae; Aspergillus nidulans [Kriangkripipat 2009]
- double deletion mutant of pmtB + pmtC is not viable; Aspergillus nidulans [Kriangkripipat 2009]
- double deletion mutants of pmtA + pmtC is not viable; Aspergillus nidulans [Kriangkripipat 2009]
- E44A (inactive); Homo sapiens [Akasaka-Manya 2011]
- E78A (site-directed mutagenesis, exchange of conserved residue in the central loop, highly reduced activity); Saccharomyces cerevisiae [Girrbach 2000]
- E78A (the PMT1 mutant shows 46.68% activity compared to the wild type enzyme); Homo sapiens [Lommel 2011]
- E81A (the PMT4 mutant shows 1.43% activity compared to the wild type enzyme); Homo sapiens [Lommel 2011]
- E81D (the PMT4 mutant shows 46.59% activity compared to the wild type enzyme); Homo sapiens [Lommel 2011]
- E86A (the mutant shows about 70% activity compared to the wild type enzyme); Homo sapiens [Akasaka-Manya 2011]
- F76A (the PMT1 mutant shows 78.79% activity compared to the wild type enzyme); Homo sapiens [Lommel 2011]
- F81A (the PMT1 mutant shows 71.71% activity compared to the wild type enzyme); Homo sapiens [Lommel 2011]
- H346A/H348A (site-directed mutagenesis, exchange of conserved residue in the central loop, reduced activity); Saccharomyces cerevisiae [Girrbach 2000]
- H411A (site-directed mutagenesis, exchange of conserved residue in the central loop, slightly reduced activity); Saccharomyces cerevisiae [Girrbach 2000]
- H472A (site-directed mutagenesis, exchange of conserved residue in the central loop, reduced activity); Saccharomyces cerevisiae [Girrbach 2000]
- H80A (the PMT1 mutant shows 83.03% activity compared to the wild type enzyme); Homo sapiens [Lommel 2011]
- H98A (the PMT1 mutant shows 62.77% activity compared to the wild type enzyme); Homo sapiens [Lommel 2011]
- K234A (site-directed mutagenesis, exchange of conserved residue in the central loop, slightly reduced activity); Saccharomyces cerevisiae [Girrbach 2000]
- L171A (stable enzyme with reduced activity causing phenotype limb girdle muscular dystrophy 2K, together with partial heterozygous deletion p.A589VfsX38 mutant, reduced amounts of O-mannosyl linked glyco-epitope (IIH6) on alpha-dystroglycans resulting in less than 100-125 kDa alpha-dystroglycans, about 40% residual enzyme activity); Homo sapiens [Lommel 2010a]
- L399A (site-directed mutagenesis, exchange of conserved residue in the central loop, reduced activity); Saccharomyces cerevisiae [Girrbach 2000]
- L408A (site-directed mutagenesis, exchange of conserved residue in the central loop, highly reduced activity); Saccharomyces cerevisiae [Girrbach 2000]
- L408A/H411A (site-directed mutagenesis, exchange of conserved residue in the central loop, highly reduced activity); Saccharomyces cerevisiae [Girrbach 2000]
- N16Q (not smaller than wild-type, may be too close to membrane for a glycosylation site, single mutation with about 70% of wild-type activity); Homo sapiens [Manya 2009]
- N16Q (the mutant shows a lower enzymatic activity to about 70% of wild type); Homo sapiens [Manya 2009]
- N16Q/N435Q/N471Q/N539Q (together with POMT2 mutant N98Q/N330Q/N445Q/N528Q/N583Q, significantly lower activity than double wild-type, a lack of glycosylation prevents solubilization); Homo sapiens [Manya 2009]
- N16Q/N435Q/N471Q/N539Q (together with wild-type POMT2, significantly lower activity than double wild-type, a lack of glycosylation prevents solubilization); Homo sapiens [Manya 2009]
- N330Q (2-3 kDa smaller than wild-type corresponding to single N-glycan chain, single mutation with no effect on activity); Homo sapiens [Manya 2009]
- N370A (site-directed mutagenesis, exchange of conserved residue in the central loop, slightly reduced activity); Saccharomyces cerevisiae [Girrbach 2000]
- N435Q (2-3 kDa smaller than wild-type corresponding to single N-glycan chain, single mutation with about 70% of wild-type activity); Homo sapiens [Manya 2009]
- N435Q (the mutant shows a lower enzymatic activity to about 70% of wild type); Homo sapiens [Manya 2009]
- N435Q (the mutant shows about wild type activity); Homo sapiens [Manya 2009]
- N445Q (2-3 kDa smaller than wild-type corresponding to single N-glycan chain, single mutation with no effect on activity); Homo sapiens [Manya 2009]
- N445Q (the mutant shows about wild type activity); Homo sapiens [Manya 2009]
- N471Q (2-3 kDa smaller than wild-type corresponding to single N-glycan chain, single mutation with about 70% of wild-type activity); Homo sapiens [Manya 2009]
- N471Q (the mutant shows a lower enzymatic activity to about 70% of wild type); Homo sapiens [Manya 2009]
- N528Q (2-3 kDa smaller than wild-type corresponding to single N-glycan chain, single mutation with no effect on activity); Homo sapiens [Manya 2009]
- N528Q (the mutant shows about wild type activity); Homo sapiens [Manya 2009]
- N539Q (2-3 kDa smaller than wild-type corresponding to single N-glycan chain, single mutation with no effect on activity); Homo sapiens [Manya 2009]
- N539Q (the mutant shows about wild type activity); Homo sapiens [Manya 2009]
- N583Q (2-3 kDa smaller than wild-type corresponding to single N-glycan chain, single mutation with no effect on activity); Homo sapiens [Manya 2009]
- N583Q (the mutant shows about wild type activity); Homo sapiens [Manya 2009]
- N98Q (2-3 kDa smaller than wild-type corresponding to single N-glycan chain, single mutation with about 50% of wild-type activity); Homo sapiens [Manya 2009]
- N98Q (the mutant shows a lower enzymatic activity to about 50% of wild type); Homo sapiens [Manya 2009]
- N98Q/N330Q/N445Q/N528Q/N583Q (together with POMT1 mutant N16Q/N435Q/N471Q/N539Q, significantly lower activity than double wild-type, a lack of glycosylation prevents solubilization); Homo sapiens [Manya 2009]
- N98Q/N330Q/N445Q/N528Q/N583Q (together with wild-type POMT1, significantly lower activity than double wild-type, a lack of glycosylation prevents solubilization); Homo sapiens [Manya 2009]
- P100A (the PMT1 mutant shows 59.67% activity compared to the wild type enzyme); Homo sapiens [Lommel 2011]
- P99A (the PMT1 mutant shows 61.77% activity compared to the wild type enzyme); Homo sapiens [Lommel 2011]
- Q359A/Q360A (site-directed mutagenesis, exchange of conserved residue in the central loop, reduced activity); Saccharomyces cerevisiae [Girrbach 2000]
- Q493A/E495A (site-directed mutagenesis, exchange of conserved residue in the central loop, reduced activity); Saccharomyces cerevisiae [Girrbach 2000]
- R105A (inactive); Homo sapiens [Akasaka-Manya 2011]
- R138A (site-directed mutagenesis, exchange of conserved residue in the central loop, highly reduced activity); Saccharomyces cerevisiae [Girrbach 2000]
- R145A (the mutant shows about 130% activity compared to the wild type enzyme); Homo sapiens [Akasaka-Manya 2011]
- R30A (the mutant shows less than 10% activity compared to the wild type enzyme); Homo sapiens [Akasaka-Manya 2011]
- R398A (site-directed mutagenesis, exchange of conserved residue in the central loop, reduced activity); Saccharomyces cerevisiae [Girrbach 2000]
- R469A (site-directed mutagenesis, exchange of conserved residue in the central loop, slightly reduced activity); Saccharomyces cerevisiae [Girrbach 2000]
- R64 A (site-directed mutagenesis, exchange of conserved residue in the central loop, highly reduced activity); Saccharomyces cerevisiae [Girrbach 2000]
- R72A (the mutant shows about 65% activity compared to the wild type enzyme); Homo sapiens [Akasaka-Manya 2011]
- the triple deletion mutant of pmtA + pmtB + pmtC is not viable; Aspergillus nidulans [Kriangkripipat 2009]
- V97A (the PMT1 mutant shows 80.23% activity compared to the wild type enzyme); Homo sapiens [Lommel 2011]
- W253A (site-directed mutagenesis, exchange of conserved residue in the central loop, slightly reduced activity); Saccharomyces cerevisiae [Girrbach 2000]
- Y88A (the PMT1 mutant shows 73.79% activity compared to the wild type enzyme); Homo sapiens [Lommel 2011]
- yes (mutants lacking or overexpressing one of the two or both O-mannosyltransferases Rotated Abdomen and Twisted show that both are required for in vivo production of high molecular mass dystroglycan, overexpression of only one isoform does not increase its amount over wild-type, lack of either one of the isoforms or both isoforms lacking double mutant do not produce the high molecular mass dystroglycan); Drosophila melanogaster [Nakamura 2010]

Subunits:
- Arg138 is crucial for complex formation between PMT1 and PMT2, N-terminal third of the protein is essential for complex formation; Saccharomyces cerevisiae [Girrbach 2000]
- PMT1 and PMT2 function as a complex; Saccharomyces cerevisiae [Gentzsch 1995a, Gentzsch 1997, Girrbach 2000]
- PMT4 and PMT6 probably function as an active dimer; Saccharomyces cerevisiae [Gentzsch 1997]
- central hydrophilic loop is essential for catalytic activity, not complex formation, and is conserved throughout the PMT-family; Saccharomyces cerevisiae [Girrbach 2000]
- topology model of PMT1; Saccharomyces cerevisiae [Girrbach 2000]
- x * 70000, SDS-PAGE; Homo sapiens [Manya 2009]
- x * 78000, PMT2, SDS-PAGE; Saccharomyces cerevisiae [Gentzsch 1995a]
- x * 88000, Pmt2p; Homo sapiens [Lommel 2011]
- x * 92000, PMT1, SDS-PAGE; Saccharomyces cerevisiae [Strahl-Bolsinger 1991, Gentzsch 1995a]
- x * 92000, SDS-PAGE; Saccharomyces cerevisiae [Strahl-Bolsinger 1991]
- heterodimer; Saccharomyces cerevisiae [Loibl 2013]
- heterodimer (AnpmtB with AnpmtA, 2 * ?); Aspergillus nidulans [Goto 2009]
- heterodimer (AnpmtB with AnpmtA, but AnPmtB disruption mutant shows different phenotype than AnpmtA disruptant, independent function); Aspergillus nidulans [Goto 2009]
- homodimer; Aspergillus nidulans [Goto 2009]

Enzyme: EC 2.4.1.109: dolichyl-phosphate-mannose-protein mannosyltransferase.

References:
[Immervoll 1995] Immervoll, T.; Gentzsch, M.; Tanner, W. PMT3 and PMT4, two new members of the protein-O-mannosyltransferase gene family of Saccharomyces cerevisiae (1995), Yeast, 11, 1345-1351.
[Strahl-Bolsinger 1991] Strahl-Bolsinger, S.; Tanner, W. Protein O-glycosylation in Saccharomyces cerevisiae. Purification and characterization of the dolichyl-phosphate-D-mannose-protein O-D-mannosyltransferase (1991), Eur. J. Biochem., 196, 185-190.
[Gentzsch 1995a] Gentzsch, M.; Immervoll, T.; Tanner, W. Protein O-glycosylation in Saccharomyces cerevisiae: the protein O-mannosyltransferases Pmt1p and Pmt2p function as heterodimer (1995), FEBS Lett., 377, 128-130.
[Gentzsch 1995b] Gentzsch, M.; Strahl-Bolsinger, S.; Tanner, W. A new Dol-P-Man:protein O-D-mannosyltransferase activity from Saccharomyces cerevisiae (1995), Glycobiology, 5, 77-82.
[Lussier 1995] Lussier, M.; Gentzsch, M.; Sdicu, A.M.; Bussey, H.; Tanner, W. Protein O-glycosylation in yeast. The PMT2 gene specifies a second protein O-mannosyltransferase that functions in addition to the PMT-1 encoded activity (1995), J. Biol. Chem., 270, 2770-2775.
[Gentzsch 1996] Gentzsch, M.; Tanner, W. The PMT gene family: protein O-glycosylation in Saccharomyces cerevisiae is vital (1996), EMBO J., 15, 5752-5759.
[Gentzsch 1997] Gentzsch, M.; Tanner, W. Protein-O-glycosylation in yeast: protein-specific mannosyltransferases (1997), Glycobiology, 7, 481-486.
[Girrbach 2000] Girrbach, V.; Zeller, T.; Priesmeier, M.; Strahl-Bolsinger, S. Structure-function analysis of the dolichyl phosphate-mannose:protein O-mannosyltransferase ScPmt1p (2000), J. Biol. Chem., 275, 19288-19296.
[Oka 2004] Oka, T.; Hamaguchi, T.; Sameshima, Y.; Goto, M.; Furukawa, K. Molecular characterization of protein O-mannosyltransferase and its involvement in cell-wall synthesis in Aspergillus nidulans (2004), Microbiology, 150, 1973-1982.
[Goto 2009] Goto, M.; Harada, Y.; Oka, T.; Matsumoto, S.; Takegawa, K.; Furukawa, K. Protein O-mannosyltransferases B and C support hyphal development and differentiation in Aspergillus nidulans (2009), Eukaryot. Cell, 8, 1465-1474.
[Kriangkripipat 2009] Kriangkripipat, T.; Momany, M. Aspergillus nidulans protein O-mannosyltransferases play roles in cell wall integrity and developmental patterning (2009), Eukaryot. Cell, 8, 1475-1485.
[Nakamura 2010] Nakamura, N.; Stalnaker, S.H.; Lyalin, D.; Lavrova, O.; Wells, L.; Panin, V.M. Drosophila Dystroglycan is a target of O-mannosyltransferase activity of two protein O-mannosyltransferases, Rotated Abdomen and Twisted (2010), Glycobiology, 20, 381-394.
[Manya 2009] Manya, H.; Akasaka-Manya, K.; Nakajima, A.; Kawakita, M.; Endo, T. Role of N-glycans in maintaining the activity of protein O-mannosyltransferases POMT1 and POMT2 (2009), J. Biochem., 147, 337-344.
[Lommel 2010a] Lommel, M.; Cirak, S.; Willer, T.; Hermann, R.; Uyanik, G.; van Bokhoven, H.; Koerner, C.; Voit, T.; Bari?, I.; Hehr, U.; Strahl, S. Correlation of enzyme activity and clinical phenotype in POMT1-associated dystroglycanopathies (2010), Neurology, 74, 157-164.
[Fernandez-Alvarez 2009] Fernandez-Alvarez, A.; Elias-Villalobos, A.; Ibeas, J.I. The O-mannosyltransferase PMT4 is essential for normal appressorium formation and penetration in Ustilago maydis (2009), Plant Cell, 21, 3397-3412.
[Fernandez-Alvarez 2010] Fernandez-Alvarez, A.; Elias-Villalobos, A.; Ibeas, J.I. The requirement for protein O-mannosylation for Ustilago maydis virulence seems to be linked to intrinsic aspects of the infection process rather than an altered plant response (2010), Plant Signal. Behav., 5, 412-4.
[Willger 2009] Willger, S.D.; Ernst, J.F.; Alspaugh, J.A.; Lengeler, K.B. Characterization of the PMT gene family in Cryptococcus neoformans (2009), PLoS ONE, 4, e6321.
[Akasaka-Manya 2011] Akasaka-Manya, K.; Manya, H.; Hayashi, M.; Endo, T. Different roles of the two components of human protein O-mannosyltransferase, POMT1 and POMT2 (2011), Biochem. Biophys. Res. Commun., 411, 721-725.
[Lommel 2011] Lommel, M.; Schott, A.; Jank, T.; Hofmann, V.; Strahl, S. A conserved acidic motif is crucial for enzymatic activity of protein O-mannosyltransferases (2011), J. Biol. Chem., 286, 39768-39775.
[Loibl 2013] Loibl, M.; Strahl, S. Photoaffinity labeling of protein O-mannosyltransferases of the PMT1/PMT2 subfamily (2013), Methods Mol. Biol., 1022, 107-117.
[Nett 2013] Nett, J.H.; Cook, W.J.; Chen, M.T.; Davidson, R.C.; Bobrowicz, P.; Kett, W.; Brevnova, E.; Potgieter, T.I.; Mellon, M.T.; Prinz, B.; Choi, B.K.; Zha, D.; Burnina, I.; Bukowski, J.T.; Du, M.; Wildt, S.; Hamilton, S.R. Characterization of the Pichia pastoris protein-O-mannosyltransferase gene family (2013), PLoS ONE, 8, e68325.
[He 2017] He, Z.; Luo, L.; Keyhani, N.O.; Yu, X.; Ying, S.; Zhang, Y. The C-terminal MIR-containing region in the Pmt1 O-mannosyltransferase restrains sporulation and is dispensable for virulence in Beauveria bassiana (2017), Appl. Microbiol. Biotechnol., 101, 1143-1161 .